IRAK3: pathway-derived functional interactions
Reactome functional interaction network. Organism: Homo sapiens.

- IRAK3 inhibits (-) [inhibition] BTK, CD14, CD36, FGA, FGB, FGG, HMGB1, IL1A, IL1B, IL1R1, IL1RAP, IRAK1, IRAK4, LY96, MYD88, S100A1, S100A8, S100A9, TIRAP, TLR1, TLR2, TLR4, TLR6, TOLLIP, TRAF6.
- IRAK3 is acted on by [expression control] NR3C1.